Pathway: coenzyme A biosynthesis
Organism: Bacteroides fragilis (strain ATCC 25285 / DSM 2151 / CCUG 4856 / JCM 11019 / LMG 10263 / NCTC 9343 / Onslow / VPI 2553 / EN-2)

Class: Cofactor biosynthesis

Sub-pathway: CoA from (R)-pantothenate
Step 1 of 5: Type III pantothenate kinase, gene coaX (BF0989), UniProt Q5LGL2, EC 2.7.1.33
  (R)-pantothenate + ATP = (R)-4'-phosphopantothenate + ADP + H(+) [RHEA:16373]
  Cofactors: NH4(+), K(+)
  Location: Cytoplasm
  Evidence for the pathway: by sequence model
Step 4 of 5: Phosphopantetheine adenylyltransferase, gene coaD (BF4334), UniProt Q5L7F1, EC 2.7.7.3
  (R)-4'-phosphopantetheine + ATP + H(+) = 3'-dephospho-CoA + diphosphate [RHEA:19801]
  Cofactors: Mg(2+)
  Location: Cytoplasm
  Evidence for the pathway: by sequence model
Step 5 of 5: Dephospho-CoA kinase, gene coaE (BF1169), UniProt Q5LG50, EC 2.7.1.24
  3'-dephospho-CoA + ATP = ADP + CoA + H(+) [RHEA:18245]
  Location: Cytoplasm
  Function: Catalyzes the phosphorylation of the 3'-hydroxyl group of dephosphocoenzyme A to form coenzyme A.
  Evidence for the pathway: by sequence model
